Drug: Stepronin (INN)
KEGG drug D07381

[Properties]
Formula: C10H11NO4S2
Exact mass: 273.0130
Mol weight: 273.33

[Efficacy]
Expectorant, Mucolytic

[Classification]
Anatomical Therapeutic Chemical (ATC) classification > R RESPIRATORY SYSTEM > R05 COUGH AND COLD PREPARATIONS > R05C EXPECTORANTS, EXCL. COMBINATIONS WITH COUGH SUPPRESSANTS > R05CB Mucolytics > R05CB11 Stepronin

[Comment]
Tiopronin derivative
ATC code: R05CB11

[Cross-references]
CAS: 72324-18-6
PubChem: 51091717
LigandBox: D07381
NIKKAJI: J21.386A
